Target: NG,NG-Dimethylarginine dimethylaminohydrolase 1
Class: enzyme
Family: Dimethylarginine dimethylaminohydrolases
Genes: human DDAH1; mouse Ddah1; rat Ddah1

Ligands:
- compound 2e [PMID: 19013076] (inhibitor, inhibition; pKi 5.7; human; PMID 19013076)